Apoptotic Pathways in Glioblastoma
Apoptotic Signaling Pathways in Glioblastoma and Therapeutic Implications. Silvia Anahi Valdés-Rives, et al. Biomed Res Int. 2017;2017:7403747. PMC5702396, F1

Apoptotic Pathways in Glioblastoma. (A) The activation of PI3K ensues by the binding of a ligand to a receptor tyrosine kinase (RTK). The RTK activation by phosphorylation of its intracellular domain activates the catalytic subunit of PI3K; this results in the generation of PIP3 from PIP2. PIP3 activates PDK1 which in turn phosphorylates AKT. AKT phosphorylates many downstream targets, including IκB to induce NFκB activation and mTORC2 and MDM2 to induce cell survival. PTEN antagonizes the PI3K pathway by dephosphorylating the second messenger PIP3 to PIP2. (B) TNF-α is a potent activator of NFκB, which binds to its receptor (TNFR1) enabling the degradation of IκB, by the IKK complex. This allows the translocation of NFκB to the nucleus where it regulates the expression of its target genes such as IAPs, which can directly bind and inhibit caspase-3, caspase-7, and caspase-9. (C) A variety of death stimuli can induce the release of cytochrome C from the mitochondria and trigger the formation of the apoptosome with subsequent caspase cascade activation leading to apoptosis. BCL-2 controls the mitochondrial membrane permeability and can inhibit this process, whereas BAX stimulates it. BAX is activated by p53 but p53 is negatively regulated by MDM2. Smac is located within the mitochondrial intermembrane space and enters the cytosol when cells undergo apoptosis to inhibit IAPs. Blue arrows denote overexpression and red arrows denote loss of function.

Possible Homo sapiens genes, matched automatically to the figure's text: MDM2, BAX, PTEN, PDK1
